The Fatty Acid Binding Protein (FABP) Family (TC 8.A.33)
========================================================

Transporter Classification Database family. Class 8: Accessory Factors Involved in Transport; subclass 8.A: Auxiliary transport proteins. 5 transport systems.

8.A.33.1.1  The epidermal (psoriasis-associated) fatty acid binding protein, FABP (Wang et al., 2007; Schwenk et al. 2010). It is a skeletal muscle protein, involved in fatty acid transport, that influences fatty acid oxidation rates (Maunder et al. 2023). Upregulating FcRn inhibits ferroptosis to alleviate lesional skin in psoriasis (Qian et al. 2024). The neonatal Fc receptor (FcRn) plays a crucial role in the development of autoimmune diseases (Qian et al. 2024).
Example: FABP of Homo sapiens (Q01469) [Animals]
Protein: FABP5 (Q01469) - Fatty acid-binding protein 5 - Homo sapiens (Human) - Cytoplasm
Structures: 1B56, 1JJJ, 4AZM, 4AZR, 4LKP, 4LKT, 5HZ5, 5UR9
OMIM: 605168
PMIDs: 1512466, 14702039, 15489334, 12665801, 1286667, 8092987, 15592455, 19413330, 19608861, 10493790, 12049637
Pfam: PF00061

8.A.33.1.2  The fatty acid binding protein, FABP1 (Schwenk et al. 2010).
Example: FABP1 of Homo sapiens (Q05CP7) [Animals]
Protein: FABP1 (Q05CP7) - FABP1 protein - Homo sapiens (Human) - 1 TMS
PMIDs: 15489334
Pfam: PF00061

8.A.33.1.3  Retinol-binding protein 2 (Cellular retinol-binding protein II) (CRBP-II) of 134 aas and 0 TMSs. It may play a role in rretinol and retinyl-palmitate transport (Reboul 2013).
Example: CRBP-II of Homo sapiens [Animals]
Protein: RBP2 (P50120) - Retinol-binding protein 2 - Homo sapiens (Human) - Cytoplasm
Structures: 2RCQ, 2RCT, 4EDE, 4EEJ, 4EFG, 4EXZ, 4GKC, 4QYN, 4QYP, 4QZT, 4QZU, 4RUU, 4ZCB, 4ZGU, 4ZH6, 4ZH9, 4ZJ0, 4ZR2, 5DG4, 5DPQ, 5F58, 5F6B, 5F7G, 5FAZ, 5FEN, 5FFH, 5U6G, 6BTH, 6BTI, 6C7Z, 6E50, 6E51, 6E5E, 6E5Q, 6E5R, 6E5S, 6E6L, 6E7M, 6MCU, 6MCV, 6MKV, 6MLB, 6ON5, 6ON7, 6ON8, 6VID, 6VIS, 6VIT, 6WNF, 6WNJ, 6WP0, 6WP1, 6WP2
PMIDs: 7657783, 14702039, 15489334, 11274389, 18076076
Pfam: PF00061

8.A.33.1.4  Fatty acid binding protein 10-A of 134 aas and 0 TMSs
Example: FABP 10-A of Danio rerio (Zebrafish) (Brachydanio rerio)
Protein: fabp10a (Q9I8L5) - Fatty acid-binding protein 10-A, liver basic - Danio rerio (Zebrafish) (Brachydanio rerio) - Cytoplasm
Structures: 2QO4, 2QO5, 2QO6

8.A.33.1.5  Cellular retinoic acid binding protein 2, CRABP2 or CRABPII, of 138 aas and possibly 2 TMSs, N- and C-terminal. It is a microbial rhodopsin mimic, a small soluble protein that photoisomerizes all- trans to 13- cis retinal followed by thermal relaxation to the all- trans isomer, mimicking the bacteriorhodopsin photocycle. The key element for selective isomerization is a tuned steric interaction between the chromophore and protein, similar to that seen in the microbial rhodopsins (Ghanbarpour et al. 2019).
Example: CRABP2 of Capra hircus (goat)
Protein: AGZ86590.1 - cellular retinoic acid binding protein 2 - Capra hircus